Kangen-karyu
Homo sapiens, Comparative Toxicogenomics Database, MeSH C468270

Interactions in context:
- Kangen-karyu inhibits the reaction [Hydrogen Peroxide results in increased expression of BAX protein] (PMID 16259763)
- Kangen-karyu inhibits the reaction [Hydrogen Peroxide results in increased expression of HMOX1 protein] (PMID 16259763)

Effects on cell and tissue processes:
- Kangen-karyu results in increased cellular response to reactive oxygen species, in Serum (PMID 27257340)
- Kangen-karyu results in increased cellular response to singlet oxygen, in Serum (PMID 27257340)
- Kangen-karyu affects circadian temperature homeostasis, in Skin (PMID 27257340)
- Kangen-karyu inhibits the reaction [Hydrogen Peroxide results in decreased G1/S transition of mitotic cell cycle], in Fibroblasts, Cell Line (PMID 18957176)
- Kangen-karyu inhibits the reaction [Hydrogen Peroxide results in increased oxidative stress-induced premature senescence], in Fibroblasts, Cell Line (PMID 16259763, 18957176)
- Kangen-karyu inhibits the reaction [Hydrogen Peroxide results in increased positive regulation of NIK/NF-kappaB signaling], in Fibroblasts, Cell Line (PMID 16259763, 18957176)
- Kangen-karyu affects regulation of cell cycle, in Fibroblasts, Cell Line (PMID 18957176)
- Kangen-karyu inhibits the reaction [Hydrogen Peroxide affects regulation of mitochondrial membrane potential], in Fibroblasts, Cell Line, Mitochondria (PMID 16259763)
